Myb-binding protein 1A (gene MYBBP1A, UniProt Q9BQG0, HMDBP09383, locus 17p13.3)

Organism: Homo sapiens
Type: enzyme
Location: Nucleus; Nucleus; Cytoplasm; nucleolus
General function: Involved in binding
Specific function: May activate or repress transcription via interactions with sequence specific DNA-binding proteins. Repression may be mediated at least in part by histone deacetylase activity (HDAC activity)
Domains: DNA_pol_phi (PF04931)

Associated metabolites:
Pyrophosphate; dCTP; Thymidine 5'-triphosphate; dGTP; Deoxyadenosine triphosphate; Phosphate

Gene Ontology:
Function: nucleotidyltransferase activity; catalytic activity; dna polymerase activity; dna-directed dna polymerase activity; transferase activity, transferring phosphorus-containing groups; nucleic acid binding; dna binding; transferase activity; binding
Process: metabolic process; biosynthetic process; macromolecule biosynthetic process; cellular macromolecule biosynthetic process; transcription

References:
PMID 15489334, PMID 19608861, PMID 18669648, PMID 19690332, PMID 18691976, PMID 19369195, PMID 15302935, PMID 17081983, PMID 17924679, PMID 18187866, PMID 19413330, PMID 11230166, PMID 16964243, PMID 17974005, PMID 18220336, PMID 19007248, PMID 12429849, PMID 16565220, PMID 10644447, PMID 16603771